Reaction: 3-hydroxyisovalerylcarnitine (MNXM150917) [side 1] = 3-hydroxyisovalerylcarnitine (MNXM150917) [side 2]
Mass and charge balanced. Transport between compartments.
Compounds:
- 3-hydroxyisovalerylcarnitine (MNXM150917; chebi:73027), C12H23NO5, charge 0, SMILES CC(C)(O)CC(=O)OC(CC(=O)[O-])C[N+](C)(C)C

The same reaction in each source database:
- BiGG: 3-Hydroxy-Isovaleryl Carnitine [model boundary] = 3-Hydroxy-Isovaleryl Carnitine [extracellular]
- BiGG: 3-Hydroxy-Isovaleryl Carnitine [extracellular] = 3-Hydroxy-Isovaleryl Carnitine [cytosol]
- VMH: 3-hydroxy-isovaleryl carnitine [extracellular] => 3-hydroxy-isovaleryl carnitine [cytosol]
- VMH: 3-hydroxy-isovaleryl carnitine [cytosol] => 3-hydroxy-isovaleryl carnitine [extracellular]

Names: Exchange of 3-Hydroxy-Isovaleryl Carnitine; Transport of 3-Hydroxy-Isovaleryl Carnitine into Extra Cellular Space

Source identifiers: BiGG EX_3ivcrn_e, BiGG HIVCRNe, VMH 3IVCRNtr, VMH HIVCRNe
MetaNetX MNXR156362
